An enzyme

[Reaction]
- 3-hydroxyanthranilate + O2 = 2-amino-3-carboxymuconate semialdehyde

[Reactions in KEGG]
- 3-Hydroxyanthranilate + Oxygen <=> 2-Amino-3-carboxymuconate semialdehyde (R02665)

[Substrates]
- 3-hydroxyanthranilate; O2

[Products]
- 2-amino-3-carboxymuconate semialdehyde

[Pathways]
- Tryptophan metabolism (map00380)
- Metabolic pathways (map01100)

This enzyme is 3-hydroxyanthranilate 3,4-dioxygenase.
EC 1.13.11.6
Class: Oxidoreductases > Acting on single donors with incorporation of molecular oxygen (oxygenases) > With incorporation of two atoms of oxygen
Systematic name: 3-hydroxyanthranilate:oxygen 3,4-oxidoreductase (ring-opening)
Also called: 3-hydroxyanthranilate oxygenase; 3-hydroxyanthranilic acid oxygenase; 3-hydroxyanthranilic oxygenase; 3-hydroxyanthranilic acid oxidase; 3HAO; 3-hydroxyanthranilate:oxygen 3,4-oxidoreductase (decyclizing)

[Comment]
- Requires Fe2+.

[Orthologs]
- 3-hydroxyanthranilate 3,4-dioxygenase (HAAO, K00452): human HAAO; budding yeast BNA1

[History]
- EC 1.13.11.6 created 1965 as EC 1.13.1.6, transferred 1972 to EC 1.13.11.6

[References]
- DECKER RH et al. Purification and properties of 3-hydroxyanthranilic acid oxidase. J Biol Chem 236:3076-82 (1961) PMID:13884755
- Hayaishi O. Direct oxygenation by O2, oxygenases. In: Boyer PD, Lardy H, Myrback K (eds). The Enzymes. 2nd ed. Vol. 8. New York: Academic Press; 1963. p. 353-371.
